Caption: PB treatment pathway (TD-thoracic duct, DCMRL-dynamic contrast lymphangiography, IN-intranodal, IH-intrahepatic, SLDE-selective lymphatic duct embolization, TDL-thoracic duct ligation, TDE-thoracic duct embolization, TDD-thoracic duct decompression, LVA-lymphovenous anastomosis, PLPS-pulmonary lymphatic perfusion syndrome).
Paper: Lymphatic Disorders in Patients With Single Ventricle Heart Disease. Yoav Dori, et al. Front Pediatr. 2022;10:828107. PMC9226478, F6
Pathway figure: Lymphatic Disorders in Patients With Single Ventricle Heart Disease
